GOLGA8S (Homo sapiens): relations recorded in Comparative Toxicogenomics Database

GOLGA8S is affected by N,N-diethyl-m-toluamide [PMID 28991164]; O-methyleugenol [PMID 32234424]; fipronil [PMID 28991164]; valproic acid [PMID 24935251]; zoledronic acid [PMID 24714768].